Curated lipid reactions of one Caenorhabditis elegans enzyme (SwissLipids):

1. UDP-D-glucose + Ceramide (iso-d17:1(4E)) => Glucosyl ceramide (iso-d17:1(4E)) + H+ + UDP (RHEA:34612)

Together, these records describe cgt-1 (Ceramide glucosyltransferase 1, O18037), Caenorhabditis elegans.